Regulon: Fur regulon
Species: Bacteroides thetaiotaomicron VPI-5482
Database: RegPrecise 3
Biological process: Iron homeostasis
Effector: Iron ion, (Fe2+)
Regulator family: FUR
Regulator locus tag: BT1844
Regulog: Fur - Bacteroidaceae
Regulator type: Transcription factor
Regulation mode: repressor
Size: 1 genes in 1 operons
Method: comparative genomics reconstruction; positions are relative to the first gene's start codon

Regulated operons:
- feoB. Site: ATTTAAAAACATTCTAAAT at -71 (score 6.6). Genes: feoB (BT1592): Ferrous iron transport protein B.
